Kinetic measurements of one enzymatic reaction
Penicillium janthinellum: penicillopepsin (EC 3.4.23.20), pepA (P78735). Source: Penicillopepsin-JT2, a recombinant enzyme from Penicillium janthinellum and the contribution of a hydrogen bond in subsite S3 to k(cat) (PMID 10850809).
  forward direction; rate law Michaelis-Menten; recombinant; pH 5, 24.95 °C; Km(N-Acetyl-Ala-Ala-Lys-p-nitrophenylalanyl-Ala-Ala-amide) 0.00032 M, kcat 40 s^-1, concentration(unknown compound) 0.0005 to 0.3 mg/ml
  forward direction

Reaction: H2O + N-Acetyl-Ala-Ala-Lys-p-nitrophenylalanyl-Ala-Ala-amide <-> N-Acetyl-Ala-Ala-Lys + p-Nitrophenylalanyl-Ala-Ala-amide (SABIO-RK)